SETP14 (Homo sapiens): relations recorded in Comparative Toxicogenomics Database

SETP14 is affected by aristolochic acid A [PMID 33212167]; cadmium dichloride [PMID 26472689]; chloropicrin [PMID 26352163].